Pathway: L-histidine biosynthesis
Organism: Pseudomonas putida (strain GB-1)

Class: Amino-acid biosynthesis

Sub-pathway: L-histidine from 5-phospho-alpha-D-ribose 1-diphosphate
Step 1 of 9: ATP phosphoribosyltransferase, gene hisG (PputGB1_0972), UniProt B0KQJ4, EC 2.4.2.17
  1-(5-phospho-beta-D-ribosyl)-ATP + diphosphate = 5-phospho-alpha-D-ribose 1-diphosphate + ATP [RHEA:18473]
  Location: Cytoplasm
  Evidence for the pathway: by sequence model
Step 1 of 9: ATP phosphoribosyltransferase regulatory subunit, gene hisZ (PputGB1_4942), UniProt B0KKZ1
  Location: Cytoplasm
  Function: Required for the first step of histidine biosynthesis. May allow the feedback regulation of ATP phosphoribosyltransferase activity by histidine.
  Evidence for the pathway: by sequence model
Step 2 of 9: Phosphoribosyl-ATP pyrophosphatase, gene hisE (PputGB1_5065), UniProt B0KM40, EC 3.6.1.31
  1-(5-phospho-beta-D-ribosyl)-ATP + H2O = 1-(5-phospho-beta-D-ribosyl)-5'-AMP + diphosphate + H(+) [RHEA:22828]
  Location: Cytoplasm
  Evidence for the pathway: by sequence model
Step 3 of 9: Phosphoribosyl-AMP cyclohydrolase, gene hisI (PputGB1_5064), UniProt B0KM39, EC 3.5.4.19
  1-(5-phospho-beta-D-ribosyl)-5'-AMP + H2O = 1-(5-phospho-beta-D-ribosyl)-5-[(5-phospho-beta-D-ribosylamino)methylideneamino]imidazole-4-carboxamide [RHEA:20049]
  Cofactors: Mg(2+), Zn(2+)
  Location: Cytoplasm
  Evidence for the pathway: by sequence model
Step 4 of 9: 1-(5-phosphoribosyl)-5-[(5-phosphoribosylamino)methylideneamino] imidazole-4-carboxamide isomerase, gene hisA (PputGB1_0317), UniProt B0KI44, EC 5.3.1.16
  1-(5-phospho-beta-D-ribosyl)-5-[(5-phospho-beta-D-ribosylamino)methylideneamino]imidazole-4-carboxamide = 5-[(5-phospho-1-deoxy-D-ribulos-1-ylimino)methylamino]-1-(5-phospho-beta-D-ribosyl)imidazole-4-carboxamide [RHEA:15469]
  Location: Cytoplasm
  Evidence for the pathway: by sequence model
Step 5 of 9: Imidazole glycerol phosphate synthase subunit HisF, gene hisF (PputGB1_0318), UniProt B0KI45, EC 4.3.2.10
  5-[(5-phospho-1-deoxy-D-ribulos-1-ylimino)methylamino]-1-(5-phospho-beta-D-ribosyl)imidazole-4-carboxamide + L-glutamine = D-erythro-1-(imidazol-4-yl)glycerol 3-phosphate + 5-amino-1-(5-phospho-beta-D-ribosyl)imidazole-4-carboxamide + L-glutamate + H(+) [RHEA:24793]
  Location: Cytoplasm
  Function: IGPS catalyzes the conversion of PRFAR and glutamine to IGP, AICAR and glutamate. The HisF subunit catalyzes the cyclization activity that produces IGP and AICAR from PRFAR using the ammonia provided by the HisH subunit.
  Evidence for the pathway: by sequence model
Step 6 of 9: Imidazoleglycerol-phosphate dehydratase, gene hisB (PputGB1_0314), UniProt B0KI41, EC 4.2.1.19
  D-erythro-1-(imidazol-4-yl)glycerol 3-phosphate = 3-(imidazol-4-yl)-2-oxopropyl phosphate + H2O [RHEA:11040]
  Location: Cytoplasm
  Evidence for the pathway: by sequence model
Step 7 of 9: Histidinol-phosphate aminotransferase, gene hisC (PputGB1_0974), UniProt B0KQJ6, EC 2.6.1.9
  L-histidinol phosphate + 2-oxoglutarate = 3-(imidazol-4-yl)-2-oxopropyl phosphate + L-glutamate [RHEA:23744]
  Cofactors: pyridoxal 5'-phosphate
  Evidence for the pathway: by sequence model
